D-Glucaric acid, 1,4-lactone
Rattus norvegicus, Comparative Toxicogenomics Database, MeSH C571832

Interactions in context:
- D-Glucaric acid, 1,4-lactone inhibits the reaction [Alloxan results in increased activity of CASP3 protein] (PMID 21982801)
- D-Glucaric acid, 1,4-lactone inhibits the reaction [Alloxan results in increased activity of CASP9 protein] (PMID 21982801)
- D-Glucaric acid, 1,4-lactone inhibits the reaction [Alloxan results in decreased activity of CAT protein] (PMID 21982801)
- D-Glucaric acid, 1,4-lactone inhibits the reaction [Alloxan results in decreased activity of GSR protein] (PMID 21982801)
- D-Glucaric acid, 1,4-lactone inhibits the reaction [Alloxan results in decreased expression of INS1 protein] (PMID 21982801)
- D-Glucaric acid, 1,4-lactone inhibits the reaction [Alloxan results in increased degradation of PARP1 protein] (PMID 21982801)
